Pathway figure: Canonical Wnt/Beta-catenin signaling pathwayCanonical Wnt/Beta-catenin signaling pathway: the Wnt/Beta-catenin pathway regulates cell proliferation, differentiation, and survival
Paper: Recent advances in bladder cancer stem cells (BCSCs): A descriptive review of emerging therapeutic targets. Shuai Li, et al. iScience. 2025 Jul 18;28(7). PMC12240100, F2
Text mining of the figure suggests these Homo sapiens genes: LRP5, LRP6, CTNNB1, APC, TCF3, CCND1, EGF, CD44

Caption: Canonical Wnt/β-catenin signaling pathwayCanonical Wnt/β-catenin signaling pathway: the Wnt/β-catenin pathway regulates cell proliferation, differentiation, and survival. Inactive Wnt signaling promotes β-catenin degradation, preventing gene activation. Active Wnt signaling stabilizes β-catenin, allowing its nuclear translocation, where it binds to TCF/LEF transcription factors to activate genes like c-myc, cyclin D1, and CD44. This pathway is crucial in development, tissue homeostasis, and cancer progression
